Left side:
- N(6)-acetyl-L-lysyl-[protein]: GENERIC:10731; reactive part N(6)-acetyl-L-lysine residue (CHEBI:61930)
- H2O [water]: CHEBI:15377; formula H2O, charge 0; SMILES O
Right side:
- L-lysyl-[protein]: GENERIC:9752; reactive part L-lysine residue (CHEBI:29969)
- acetate: CHEBI:30089; formula C2H3O2, charge -1; SMILES CC(=O)[O-]
Reaction SMILES (left to right): *N[C@@H](CCCCNC(C)=O)C(*)=O.[H]O[H]>>*N[C@@H](CCCC[NH3+])C(*)=O.CC(=O)[O-]
Status: approved, chemically balanced.

Enzymes curated in Swiss-Prot (43 proteins, 17 organisms):
- Bacillus subtilis (strain 168): acuC, NAD-independent protein lysine deacetylase (P39067; experimental; PMID:16855235, PMID:39019872)
- Homo sapiens (Human): HDAC3, Histone deacetylase 3 (O15379; physiological direction left-to-right; experimental; PMID:15653507, PMID:25301942, PMID:21030595, PMID:21444723); HDAC1, Histone deacetylase 1 (Q13547; physiological direction left-to-right; experimental; PMID:16285960, PMID:16337145, PMID:12837748, PMID:16478997, PMID:17996965); HDAC7, Histone deacetylase 7 (Q8WUI4; physiological direction left-to-right; experimental; PMID:37369679); HDAC2, Histone deacetylase 2 (Q92769; physiological direction left-to-right; curator inference; PMID:19343227); HDAC10, Polyamine deacetylase HDAC10 (Q969S8; experimental; PMID:11677242, PMID:11726666, PMID:11739383, PMID:11861901, PMID:26221039); HDAC8, Histone deacetylase 8 (Q9BY41; physiological direction left-to-right; curator inference; PMID:22885700); HDAC6, Protein deacetylase HDAC6 (Q9UBN7; physiological direction left-to-right; experimental; PMID:26080397, PMID:30538141, PMID:30770470, PMID:31857589)
- Bos taurus (Bovine): HDAC8, Histone deacetylase 8 (Q0VCB2; physiological direction left-to-right; by similarity); HDAC1, Histone deacetylase 1 (Q32PJ8; physiological direction left-to-right; by similarity)
- Danio rerio (Zebrafish) (Brachydanio rerio): hdac8, Histone deacetylase 8 (Q7SXM0; physiological direction left-to-right; by similarity); hdac3, Histone deacetylase 3 (Q803C3; physiological direction left-to-right; by similarity)
- Gallus gallus (Chicken): HDAC1, Histone deacetylase 1 (P56517; physiological direction left-to-right; by similarity); HDAC2, Histone deacetylase 2 (P56519; physiological direction left-to-right; by similarity); HDAC3, Histone deacetylase 3 (P56520; physiological direction left-to-right; by similarity)
- Mus musculus (Mouse): Hdac1, Histone deacetylase 1 (O09106; physiological direction left-to-right; by similarity); Hdac3, Histone deacetylase 3 (O88895; physiological direction left-to-right; by similarity); Hdac2, Histone deacetylase 2 (P70288; physiological direction left-to-right; by similarity); Hdac10, Polyamine deacetylase HDAC10 (Q6P3E7; by similarity); Hdac7, Histone deacetylase 7 (Q8C2B3; physiological direction left-to-right; by similarity); Hdac8, Histone deacetylase 8 (Q8VH37; physiological direction left-to-right; by similarity); Hdac6, Protein deacetylase HDAC6 (Q9Z2V5; physiological direction left-to-right; curator inference; PMID:35075301)
- Pongo abelii (Sumatran orangutan) (Pongo pygmaeus abelii): HDAC1, Histone deacetylase 1 (Q5RAG0; physiological direction left-to-right; by similarity); HDAC3, Histone deacetylase 3 (Q5RB76; physiological direction left-to-right; by similarity)
- Rattus norvegicus (Rat): Hdac6, Protein deacetylase HDAC6 (A0A8I6GM68; physiological direction left-to-right; by similarity); Hdac8, Histone deacetylase 8 (B1WC68; physiological direction left-to-right; by similarity); Hdac1, Histone deacetylase 1 (Q4QQW4; physiological direction left-to-right; by similarity); Hdac10, Polyamine deacetylase HDAC10 (Q569C4; by similarity); Hdac3, Histone deacetylase 3 (Q6P6W3; physiological direction left-to-right; by similarity); Hdac7, Histone deacetylase 7 (Q99P96; physiological direction left-to-right; by similarity)
- Staphylococcus aureus (strain COL): acuC, NAD-independent protein lysine deacetylase (Q5HF39; by similarity)
- Staphylococcus aureus (strain MRSA252): acuC, NAD-independent protein lysine deacetylase (Q6GFX3; by similarity)
- Staphylococcus aureus (strain MSSA476): acuC, NAD-independent protein lysine deacetylase (Q6G8J2; by similarity)
- Staphylococcus aureus (strain MW2): acuC, NAD-independent protein lysine deacetylase (Q8NW34; by similarity)
- Staphylococcus aureus (strain Mu50 / ATCC 700699): acuC, NAD-independent protein lysine deacetylase (P64375; by similarity)
- Staphylococcus aureus (strain N315): acuC, NAD-independent protein lysine deacetylase (P64376; by similarity)
- Staphylococcus xylosus: acuC, NAD-independent protein lysine deacetylase (Q56195; by similarity)
- Xenopus laevis (African clawed frog): hdac1-b, Probable histone deacetylase 1-B (O42227; physiological direction left-to-right; by similarity); hdac8, Histone deacetylase 8 (Q6GPA7; physiological direction left-to-right; by similarity); hdac3, Histone deacetylase 3 (Q6IRL9; physiological direction left-to-right; by similarity); hdac1-a, Probable histone deacetylase 1-A (Q91695; physiological direction left-to-right; by similarity)
- Xenopus tropicalis (Western clawed frog) (Silurana tropicalis): hdac8, Histone deacetylase 8 (B1H369; physiological direction left-to-right; by similarity); hdac3, Histone deacetylase 3 (Q28DV3; physiological direction left-to-right; by similarity)

Literature: PMID:11726666, PMID:29731425, PMID:11677242, PMID:26221039, PMID:11861901

These participants make up RHEA:58108: N(6)-acetyl-L-lysyl-[protein] + H2O = L-lysyl-[protein] + acetate
Gene Ontology function: GO:0033558 protein lysine deacetylase activity
Cross-references: MetaCyc RXN-18952
Specific form of: N(6)-acyl-L-lysyl-[protein] + H2O = a carboxylate + L-lysyl-[protein] (RHEA:85139)
General form of 2 reaction(s):
- N(6)-acetyl-L-lysyl-[alpha-tubulin] + H2O = L-lysyl-[alpha-tubulin] + acetate (RHEA:21548)
- N(6)-acetyl-L-lysyl-[histone] + H2O = L-lysyl-[histone] + acetate (RHEA:58196)
